Organism: Caldicellulosiruptor saccharolyticus DSM 8903
Source: RegPrecise 3
Regulator type: RNA regulatory element
Size: 7 genes in 1 operons
Method: comparative genomics reconstruction; positions are relative to the first gene's start codon

Regulated operons:
- tupB-tupA-tupC-moeA-moeA-moaA-moaC. Element: TTTGAAAATCTTTCC... at -216 (score 77.9). Genes: tupB (Csac_0972): ABC-type tungstate transport system, periplasmic binding protein; tupA (Csac_0973): ABC-type tungstate transport system, permease protein; tupC (Csac_0974): ABC-type tungstate transport system, ATP-binding protein; moeA (Csac_0975): Molybdopterin biosynthesis protein MoeA; moeA (Csac_0976): Molybdopterin biosynthesis protein MoeA; moaA (Csac_0977): Molybdenum cofactor biosynthesis protein MoaA; moaC (Csac_0978): Molybdenum cofactor biosynthesis protein MoaC.

Regulon: MOCO_RNA_motif regulon
Biological process: Molybdopterin biosynthesis; Molybdenum homeostasis
Effector: Molybdenum
Regulator family: RF01055
Regulog: MOCO_RNA_motif - Thermoanaerobacterales
